# Peptidase E (pepE, b4021, UniProt P0A7C6)

Organism: Escherichia coli K-12 MG1655
EC: 3.4.13.21
General function: serine-type peptidase activity
Specific function: Hydrolyzes dipeptides containing N-terminal aspartate residues. May play a role in allowing the cell to use peptide aspartate to spare carbon otherwise required for the synthesis of the aspartate family of amino acids.

## Gene Ontology
Function: cytoplasm; dipeptidase activity; peptidase activity; serine-type peptidase activity